PTPRC: pathway-derived functional interactions
Reactome functional interaction network. Organism: Homo sapiens.

PTPRC acts on [activation, catalysis] LYN.
PTPRC acts on [activation] CD79A, CD79B, FYN, JAK2, TRAV3, TRB.
PTPRC is acted on by [activation] SPRY1, SPRY2, SPRY4.
PTPRC is acted on by [expression control] BCL11A, CEBPB, EP300, ESR2, IRF4, MEF2A, PAX5, POLR3A, REST, SPI1, SRF, TCF12, ZEB1.
PTPRC is functionally linked, without direction, to [activation, catalysis, inhibition] CD247, CD3D, CD3E, CD3G, HLA-DRA, HLA-DRB1, LCK.
PTPRC is functionally linked, without direction, to [catalysis, inhibition] CD4, HLA-DPA1, HLA-DPB1, HLA-DQA1, HLA-DQA2, HLA-DQB1, HLA-DQB2, HLA-DRB3, HLA-DRB4, HLA-DRB5, TRAC, TRAV19, TRAV29DV5, TRAV8-4, TRBC1, TRBV12-3, TRBV7-9.
PTPRC is functionally linked, without direction, to [same complex, shared input] CXCL12, CXCR4, SEMA4D.
PTPRC is inhibited by (-) [activation, inhibition] CSK, PAG1.